Tetrahydrofolate interconversion in Thermotoga petrophila (strain ATCC BAA-488 / DSM 13995 / JCM 10881 / RKU-1)

Class: One-carbon metabolism

Member: Formate--tetrahydrofolate ligase, gene fhs (Tpet_1054), UniProt A5ILJ8, EC 6.3.4.3
  (6S)-5,6,7,8-tetrahydrofolate + formate + ATP = (6R)-10-formyltetrahydrofolate + ADP + phosphate [RHEA:20221]
  Evidence for the pathway: by sequence model
Member: Bifunctional protein FolD, gene folD (Tpet_1055), UniProt A5ILJ9, EC 1.5.1.5, 3.5.4.9
  (6R)-5,10-methylene-5,6,7,8-tetrahydrofolate + NADP(+) = (6R)-5,10-methenyltetrahydrofolate + NADPH [RHEA:22812]
  (6R)-5,10-methenyltetrahydrofolate + H2O = (6R)-10-formyltetrahydrofolate + H(+) [RHEA:23700]
  Evidence for the pathway: by sequence model
Member: Serine hydroxymethyltransferase, gene glyA (Tpet_0209), UniProt A5IJ65, EC 2.1.2.1
  (6R)-5,10-methylene-5,6,7,8-tetrahydrofolate + glycine + H2O = (6S)-5,6,7,8-tetrahydrofolate + L-serine [RHEA:15481]
  Cofactors: pyridoxal 5'-phosphate
  Location: Cytoplasm
  Function: Catalyzes the reversible interconversion of serine and glycine with tetrahydrofolate (THF) serving as the one-carbon carrier. This reaction serves as the major source of one-carbon groups required for the biosynthesis of purines, thymidylate, methionine, and other important biomolecules. Also exhibits THF-independent aldolase activity toward beta-hydroxyamino acids, producing glycine and aldehydes, via a retro-aldol mechanism.
  Evidence for the pathway: by sequence model
